Curated chemical-gene interactions, Comparative Toxicogenomics Database
Organism: Mus musculus

Effects on cell and tissue processes:
- the compound results in decreased apoptotic process, in Extremities (PMID 16445905)
- the compound inhibits the reaction [linsidomine results in increased lipid oxidation], in RAW 264.7 Cells (PMID 29175419)
- the compound inhibits the reaction [[linsidomine results in increased lipid oxidation] which results in increased abundance of 4-hydroxy-2-nonenal], in RAW 264.7 Cells (PMID 29175419)
- the compound inhibits the reaction [potassium tetraperoxochromate results in increased lipid oxidation], in RAW 264.7 Cells (PMID 29175419)
- the compound inhibits the reaction [[potassium tetraperoxochromate results in increased lipid oxidation] which results in increased abundance of Thiobarbituric Acid Reactive Substances], in RAW 264.7 Cells (PMID 29175419)
- the compound inhibits the reaction [linsidomine results in increased positive regulation of NF-kappaB transcription factor activity], in RAW 264.7 Cells (PMID 29175419)
- the compound inhibits the reaction [potassium tetraperoxochromate results in increased positive regulation of NF-kappaB transcription factor activity], in RAW 264.7 Cells (PMID 29175419)

Compound: EUK-134 (MeSH C433928)
